Reaction: (2R)-4-(dimethylsulfaniumyl)-2-hydroxybutanoate + H2O = CO2 + S,S-dimethyl-beta-propiothetin
Not balanced or not checked.
Compounds:
- (2R)-4-(dimethylsulfaniumyl)-2-hydroxybutanoate (MNXM1106176; chebi:155853), C6H12O3S, charge 0, SMILES C[S+](C)CC[C@@H](O)C(=O)[O-]
- H2O (WATER; mnx:WATER), H2O, charge 0, SMILES [H]O[H]
- CO2 (MNXM13; chebi:16526), CO2, charge 0, SMILES O=C=O
- S,S-dimethyl-beta-propiothetin (MNXM2864; chebi:16457), C5H10O2S, charge 0, SMILES C[S+](C)CCC(=O)[O-]

The same reaction in each source database:
- ModelSEED: H2O + 4-dimethylsulfonio-2-hydroxybutyrate = CO2 + 4 H+ + DMSP

Names: RXN-9755.c

Source identifiers: ModelSEED rxn25816
MetaNetX MNXR177575
